# NRBP1
Organism: Homo sapiens
Identifier: Q9UHY1
Protein name: Nuclear receptor-binding protein

Regulation collected from pathway and interaction resources:
- Signalling regulators without a cited paper, each activates NRBP1: DYRK2 [PhosphoNetworks, Wang]
- hsa-miR-328-3p targets the mRNA of NRBP1 [miRTarBase; PMID 33016781]
- Binding partners, no direction known: TSC22D1 [HINT, IntAct, SPIKE; PMID 17353931, 32707033, 33961781, 35271311, 17145710]

Intercellular roles and location: intracellular, receptor